Lysolecithin, increased leads to Increase, Inflammation
Key event relationship 3356, AOP-Wiki
Upstream event: Lysolecithin, increased
Downstream event: Increase, Inflammation

Taxa (evidence): Homo sapiens, Mus musculus
Sex: Unspecific

Part of:
- Inhibition of neuropathy target esterase leading to delayed neuropathy via increased inflammation (AOP 544)

Description:
A concurrent mechanism for LPC-induced toxicity is believed to be via an increase in local inflammation which can be damaging to nervous tissues when it occurs at an excessive amount (Plemel, et al., 2018; McMurran, Zhao, & Franklin, 2019).

Evidence collection:
Literature reviews were conducted by searching through databases including PubMed and Google Scholar. Search terms included “organophosphates”, “OPIDN”, “OPIDP”, and “delayed neuropathy” used in combination with a variety of phrases such as “enzyme inhibition”, “demyelination”, “demyelinating lesions”, “weakness”, and “endogenous substrate.” After establishment of the general outline for the AOP, search terms broadened to commonly include the words “neuropathy target esterase”, “irreversible aging”, “lysolecithin”, “lysophosphatidylcholine”, “inflammation”, “chemokines”, “surfactant”, “membrane disruption”, “oligodendrocyte susceptibility”, and “oligodendrocyte death.” Exclusion criteria included publications that focused on nervous tissue damage that did not involve changes to oligodendrocytes or myelin considering that this pathway focused on a single mechanism of a larger overall AOP network, and the goal was to specifically focus on progression of demyelination causing delayed neuropathy. Additional resources were also identified in the references of publications explored during database searches and were used to further develop KEs.

Weight of evidence:
LPC injections into mouse spinal cords have repeatedly led to a marked increase in CD4+ T cell, CD8+ T cell, neutrophil, monocyte/macrophage, and granulocyte levels compared to controls within 96 hours of exposure (Ousman & David, 2000; Plemel, et al., 2018; El Waly, Buttigieg, Karakus, Brustlein, & Debarbieux, 2020). Subsequent studies investigating the cause of this event have found that this elevation in leukocytes is a direct result of LPC’s upregulation in the expression of chemoattractant molecules. Spinal cord injections of LPC in mice rapidly resulted in increases of the chemokines MIP-1α, MCP-1, GM-CSF, and TNF-α in the nervous tissue. Further, antibodies blocking the expression of these molecules caused reductions in measured levels of activated macrophages, monocytes, T-cells, and neutrophils (Ousman & David, 2001). Together this data indicates that LPC’s upregulation in chemokines appears to be a key step in producing increased inflammation.

References:
El Waly, B., Buttigieg, E., Karakus, C., Brustlein, S., & Debarbieux, F. (2020). Longitudinal Intravital Microscopy Reveals Axon Degeneration Concomitant With Inflammatory Cell Infiltration in an LPC Model of Demyelination. Frontiers in Cellular Neuroscience, 14, 165.
McMurran, C. E., Zhao, C., & Franklin, R. J. (2019). Toxin-Based Models to Investigate Demyelination and Remyelination. In D. A. Lyons, & L. Kegel, Oligodendrocytes: Methods and Protocols (pp. 377–396). Springer.
Ousman, S. S., & David, S. (2000). Lysophosphatidylcholine induces rapid recruitment and activation of macrophages in the adult mouse spinal cord. Glia, 30(1), 92-104.
Ousman, S. S., & David, S. (2001). MIP-1α, MCP-1, GM-CSF, and TNF-α Control the Immune Cell Response That Mediates Rapid Phagocytosis of Myelin from the Adult Mouse Spinal Cord. The Journal of Neuroscience, 21(13), 4649–4656.
Plemel, J. R., Michaels, N. J., Weishaupt, N., Caprariello, A. V., Keough, M. B., Rogers, J. A., . . . Yong, V. W. (2018). Mechanisms of lysophosphatidylcholine-induced demyelination: A primary lipid disrupting myelinopathy. Glia, 66(2), 327-347.